MNXR177385: RXN-9051.c

Reaction: gossypol-6,6'-dimethyl ether = 2 2,8-Dihydroxy-4-isopropyl-3-methoxy-6-methyl-1-naphthaldehyde
Not balanced or not checked.
Compounds:
- gossypol-6,6'-dimethyl ether (MNXM1106974; metacycM:CPD-9527), C32H34O8, charge 0, SMILES COC1=C(C(C)C)C2=CC(C)=C(C3=C(C)C=C4C(=C3O)C(C=O)=C(O)C(OC)=C4C(C)C)C(O)=C2C(C=O)=C1O
- 2,8-Dihydroxy-4-isopropyl-3-methoxy-6-methyl-1-naphthaldehyde (MNXM8699; chebi:188638), C16H18O4, charge 0, SMILES COC1=C(O)C(C=O)=C2C(O)=CC(C)=CC2=C1C(C)C

The same reaction in each source database:
- ModelSEED rxn25330 (RXN-9051.c): 2 hemigossypol-6-methyl ether = 2 H+ + gossypol-6,6'-dimethyl ether
